CDC42EP3 (Homo sapiens): relations recorded in Comparative Toxicogenomics Database
This database curates links between chemicals and genes. Its gene-to-gene pairs are inferred by rule, often only because both genes are linked to the same chemical, so the cited papers may not show a direct effect.

CDC42EP3 has its expression controlled by NOG [PMID 27188386].
CDC42EP3 has its state changed by AQP7 [PMID 11972053, 32406909]; AQP9 [PMID 11972053, 19341753, 32406909]; AS3MT [PMID 28537708, 32406909]; CTSL [PMID 23968587, 32406909]; GSTO1 [PMID 16930657, 32406909]; PNP [PMID 12928150, 19248796, 32406909]; SLCO1B1 [PMID 16479312, 32406909].
CDC42EP3 is affected by (-)-epigallocatechin 3-gallate [PMID 22079256]; 17alpha-ethynylestradiol [PMID 26865667]; 17beta-hydroxy-5alpha-androstan-3-one [PMID 29581250]; 2-methylcholine [PMID 21179406]; Arsenic Trioxide [PMID 15894607]; Delta(9)-tetrahydrocannabinol [PMID 32103029]; FR900359 [PMID 37730182]; Lactic Acid [PMID 30851411]; S-(1,2-dichlorovinyl)-L-cysteine [PMID 33725128]; Vincristine [PMID 23649840]; Zinc deficiency [PMID 18593933]; acrylamide [PMID 32763439]; aflatoxin B1 [PMID 20106945, 27153756]; all-trans-retinoic acid [PMID 15894607, 20530235, 21934132, 23724009, 33167477]; arsenite(3-) [PMID 32406909]; atrazine [PMID 22378314, 29505797, 36841081]; benzo[a]pyrene [PMID 27901495]; benzo[a]pyrene diol epoxide I [PMID 20382639]; bisphenol A [PMID 31601247]; calcitriol [PMID 21592394]; carbamazepine [PMID 25979313]; cisplatin [PMID 21151649, 27594783]; cobalt dichloride [PMID 19320972]; coumarin [PMID 35688186]; cyclosporin A [PMID 27989131].
CDC42EP3 is affected by cylindrospermopsin [PMID 24921660]; dorsomorphin [PMID 27188386]; doxorubicin [PMID 29803840]; ethyl methanesulfonate [PMID 23649840]; formaldehyde [PMID 23649840]; fulvestrant [PMID 31601247]; genistein [PMID 26865667]; melphalan [PMID 22363485]; methylmercury chloride [PMID 23179753, 27188386, 28001369]; panobinostat [PMID 26272509, 27188386]; paracetamol [PMID 21420995]; phenobarbital [PMID 19159669]; phenylmercury acetate [PMID 27188386]; potassium chromate [PMID 22079256]; progesterone [PMID 17404688, 21795739, 22238285]; rotenone [PMID 29955902]; sodium arsenite [PMID 34032870]; sunitinib [PMID 31533062]; tert-butyl hydroperoxide [PMID 15336504]; testosterone [PMID 21592394]; trichostatin A [PMID 24935251, 26272509, 27188386]; urethane [PMID 28818685]; valproic acid [PMID 17292431, 25979313, 28001369].
CDC42EP3 is in a complex with G3BP1.